# steroid 9alpha-monooxygenase
EC 1.14.99.24
Class: Oxidoreductases > Acting on paired donors, with incorporation or reduction of molecular oxygen > Miscellaneous
Systematic name: steroid,hydrogen-donor:oxygen oxidoreductase (9-epoxidizing)
Also called: steroid 9alpha-hydroxylase

Reaction
* pregna-4,9(11)-diene-3,20-dione + reduced acceptor + O2 = 9,11alpha-epoxypregn-4-ene-3,20-dione + acceptor + H2O

Reactions in KEGG
* Pregna-4,9(11)-diene-3,20-dione + Reduced acceptor + Oxygen <=> 9,11alpha-Epoxypregn-4-ene-3,20-dione + Acceptor + H2O (R04392)

Substrates
* pregna-4,9(11)-diene-3,20-dione; reduced acceptor; O2

Products
* 9,11alpha-epoxypregn-4-ene-3,20-dione; acceptor; H2O

Comment
* An enzyme system involving a flavoprotein (FMN) and two iron-sulfur proteins.

History
* EC 1.14.99.24 created 1986

References
* Strijewski A. The steroid-9 alpha-hydroxylation system from Nocardia species. Eur J Biochem 128:125-35 (1982) PMID:7173200
